Caption: Role of the carnitine shuttle in the mitochondrial β-oxidation pathway. The shuttle is constituted by carnitine palmitoyltransferase 1 (CPT1) that converts acyl-CoAs into acyl-carnitines; carnitine/acyl-carnitine carrier (CAC) that allows the uptake of acyl-carnitines in the mitochondrial matrix in exchange with free carnitine, and carnitine palmitoyltransferase 2 (CPT2) that converts acyl-carnitines back to acyl-CoAs and releases free carnitine, which is ready to be translocated back to the cytosol by CAC. Once in the matrix, acyl-CoA undergoes β-oxidation with the production of acetyl-CoA that enters the tricarboxylic acid cycle (TCA). Other abbreviations: IMM, inner mitochondrial membrane; OMM, outer mitochondrial membrane; PM, plasma membrane.
Paper: The Mitochondrial Carnitine Acyl-carnitine Carrier (SLC25A20): Molecular Mechanisms of Transport, Role in Redox Sensing and Interaction with Drugs. Annamaria Tonazzi, et al. Biomolecules. 2021 Apr;11(4):521. PMC8066319, Figure 1
Pathway figure: Role of the carnitine shuttle in the mitochondrial Beta-oxidation pathway
